Ortholog: alcohol dehydrogenase (quinone) subunit AdhS
KEGG ortholog K22475
Symbol: adhS
